Regulated entity: AQP1
Type: protein
Organism: Homo sapiens
Identifier: P29972
Protein name: Aquaporin-1

Curated causal relations that act on it:
- PRKCA (Protein kinase C alpha type) up-regulates AQP1 by phosphorylation at Thr157 (VLCVLATtDRRRRDL), Thr239 (APRSSDLtDRVKVWT).
  Evidence (PMID 17522053; Homo sapiens, kidney): Activation of protein kinase c (pkc) by 1-oleoyl-2-acetyl-sn-glycerol (oag) induced a marked increase of aqp1-dependent water permeability. This regulation was abolished in mutated aqp1 channels lacking both consensus pkc phosphorylation sites thr(157) and thr(239) (termed aqp1 deltapkc).